Pathway: LPS lipid A biosynthesis
Organism: Neisseria meningitidis serogroup C (strain 053442)

Class: Bacterial outer membrane biogenesis

Member: Bifunctional protein GlmU, gene glmU (NMCC_0039), UniProt A9LZT7, EC 2.7.7.23, 2.3.1.157
  alpha-D-glucosamine 1-phosphate + acetyl-CoA = N-acetyl-alpha-D-glucosamine 1-phosphate + CoA + H(+) [RHEA:13725]
  N-acetyl-alpha-D-glucosamine 1-phosphate + UTP + H(+) = UDP-N-acetyl-alpha-D-glucosamine + diphosphate [RHEA:13509]
  Cofactors: Mg(2+)
  Location: Cytoplasm
  Evidence for the pathway: by sequence model
Member: UDP-3-O-acylglucosamine N-acyltransferase, gene lpxD (NMCC_1972), UniProt A9M3S8, EC 2.3.1.191
  a UDP-3-O-[(3R)-3-hydroxyacyl]-alpha-D-glucosamine + a (3R)-hydroxyacyl-[ACP] = a UDP-2-N,3-O-bis[(3R)-3-hydroxyacyl]-alpha-D-glucosamine + holo-[ACP] + H(+) [RHEA:53836]
  Function: Catalyzes the N-acylation of UDP-3-O-acylglucosamine using 3-hydroxyacyl-ACP as the acyl donor. Is involved in the biosynthesis of lipid A, a phosphorylated glycolipid that anchors the lipopolysaccharide to the outer membrane of the cell.
  Evidence for the pathway: by sequence model
